3-amino-3-phenylpropanoyl-CoA biosynthesis

Source: MetaCyc pathway diagram

Processes:
1. phe => (3R)-β-phenylalanine
   catalysed by: Pam; phenylalanine aminomutase
2. ATP + coenzyme A + (3R)-β-phenylalanine => AMP + (3R)-3-amino-3-phenylpropanoyl-CoA + diphosphate

Identifier: PWY-7064
